Predicted human protein complexes, hu.MAP 2.0, confidence level 2 of 5 (1 is the highest)

Complex 00280: ERO1A, ERO1B
Complex 00284: TUBA1C, TUBB6
Complex 00288: AGO2, AGO1, AGO3
Complex 00290: ZNF707, TOR2A
Complex 00291: RHOT2, UBC
Complex 00300: RSL1D1, RRP12, H1-10
Complex 00303: PFKFB2, PFKFB4, PFKFB3
Complex 00304: SRP19, SRP54
Complex 00314: BOD1L2, BOD1
Complex 00320: CUL9, MDM4, TP53
Complex 00326: CCDC12, ZNF830, CRNKL1, CWC15, CDC40, XAB2, ISY1, SNW1, PPIE, SYF2, AQR
Complex 00327: WRAP73, HDDC3
Complex 00338: ADAT2, ADAT3
Complex 00341: TUBB4B, TUBB
Complex 00342: KYAT3, PGM3
Complex 00345: DCAF8L1, DCAF8
Complex 00348: ATP6V1C1, APRT
Complex 00350: TCEAL1, KDM3A, USP11
Complex 00354: CIAO2B, CIAO1, MMS19
Complex 00355: LRPPRC, SLIRP
Complex 00359: ZC3H18, NCBP2, MTREX, PRP4K, SRRT
Complex 00362: PARD6G, PRKCZ
Complex 00367: KIAA1549, LGALS1, LGALS3
Complex 00388: KIAA0753, CCDC138, SSX2IP, CEP131, PIBF1, OFD1
Complex 00395: TMEM38A, HSD3B1, HSD3B2
Complex 00401: FOXD4L6, HSPBAP1
Complex 00409: SH3GL1, SH3GL3, SH3GL2
Complex 00415: FAM98B, RTRAF
Complex 00419: OLA1, AK1
Complex 00423: TRMT61A, TRMT6
Complex 00430: RFC3, RFC5, RFC2, RFC1
Complex 00432: IL6ST, OSM
Complex 00436: C7orf50, RPL22L1, RPL8, NKRF
Complex 00439: CTNNAL1, SNTB1, DMD
Complex 00443: MLLT10, MLLT6
Complex 00447: RUBCNL, UVRAG
Complex 00455: ZNF330, RWDD4
Complex 00458: DENND10, DENND10P1
Complex 00461: SOX11, SOX13, CEP85, SOX1, SOX6, SOX5
Complex 00463: GABRB2, GABRB3